Eicosanoid Metabolism in Homo sapiens
Subsystem of iAB_RBC_283, a genome-scale metabolic model of Homo sapiens. It holds 1 reaction and 1 gene.

1. Leukotriene A-4 hydrolase (LTA4H), EC 3.3.2.6
   H2O + Leukotriene A4 cytosol -> Leukotriene B4(1-)  (cytosol)
   Genes: LTA4H